# Ifitm3
Organism: Mus musculus
Protein name: Interferon-induced transmembrane protein 3

Ligands in cell-cell communication lists:
C3 (Complement C3): listed by OmniPath ligrecextra; PMID 32196115